Drug group: Ecothiopate
KEGG drug group DG01131

Class:
Neuropsychiatric agent
DG01595  Cholinesterase inhibitor
DG01593  Acetylcholinesterase inhibitor
Ophthalmic agent
DG03201  Intraocular pressure lowering agent

Members:
C06975  Echothiophate
D02193  Echothiophate iodide (USP); Ecothiopate iodide (JP19/INN)  <US>

Comment:
ATC code: S01EB03
